Regulator: Pr3-ANCA
Type: complex
Organism: Homo sapiens
Identifier: SIGNOR-C475
Members: 

Targets:
- Pr3-ANCA (complex) up-regulates Neutrophil_activation (phenotype) (indirect). PMID 2161532